Dihydrophloroglucinol (cpd04107) in ModelSEED biochemistry

formula C6H7O3, charge -1, mass 128.0; SMILES O=C1[CH-]C(=O)CC(O)C1; InChIKey AFCVTVRUSNRUOT-UHFFFAOYSA-N

Synonyms: 5-hydroxy-3-oxocyclohex-1-en-1-olate

KEGG C06719; MetaCyc CPD-17; ChEBI 77638

Consumed in:
- NADP + Dihydrophloroglucinol <=> NADPH + Phloroglucinol (rxn03619, EC 1.3.1.57)
- H2O + Dihydrophloroglucinol => 3-Hydroxy-5-oxohexanoate (rxn07622, EC 3.7.1.-)